L-proline biosynthesis in Prochlorococcus marinus (strain MIT 9303)

Class: Amino-acid biosynthesis

Sub-pathway: L-glutamate 5-semialdehyde from L-glutamate
Step 2 of 2: Gamma-glutamyl phosphate reductase, gene proA (P9303_18451), UniProt A2CAS7, EC 1.2.1.41
  L-glutamate 5-semialdehyde + phosphate + NADP(+) = L-glutamyl 5-phosphate + NADPH + H(+) [RHEA:19541]
  Location: Cytoplasm
  Function: Catalyzes the NADPH-dependent reduction of L-glutamate 5-phosphate into L-glutamate 5-semialdehyde and phosphate. The product spontaneously undergoes cyclization to form 1-pyrroline-5-carboxylate.
  Evidence for the pathway: by sequence model
